Scheme of neuropathological features occurring in Alzheimer Disease and in Vascular Dementia, driving mixed dementia
Oxidative Stress as a Central Mechanistic Bridge Between Alzheimer’s and Vascular Pathologies in Mixed Dementia: Emerging Evidence and Therapeutic Perspectives. Francesca Beretti, et al. Biomedicines. 2026 Jan;14(1). PMC12839023, F1

Scheme of neuropathological features occurring in Alzheimer Disease and in Vascular Dementia, driving mixed dementia. The focus is on the redox imbalance shared by these diseases and that potentiates the pathogenetic pathway affecting neuron viability. The blue color was used to better differentiate the context of brain barrier and the interstitial space between neurons and glial cells (black color). Modified from Angeloni et al., 2020 [8]
